MNXR115008: acceptor:3,3',5'-triiodo-L-thyronine oxidoreductase (iodinating)

Reaction: 3,3',5'-triiodo-L-thyronine + iodide + Acceptor = a reduced two electron carrier + L-thyroxine
Not balanced or not checked.
EC numbers: 1.21.99.3 (thyroxine 5-deiodinase); 1.97.1.11 (Transferred entry: 1.21.99.3)

The same reaction in each source database:
- MetaCyc 1.97.1.11-RXN: 3,3',5'-triiodo-L-thyronine + iodide + an oxidized electron carrier + H+ <= L-thyroxine + a reduced two electron carrier
- ModelSEED rxn17371 (acceptor:3,3',5'-triiodo-L-thyronine oxidoreductase (iodinating); 1.97.1.11-RXN.c; diiodothyronine 5'-deiodinase[ambiguous]; iodothyronine 5-deiodinase; iodothyronine inner ring monodeiodinase; thyroxine 5-deiodinase; type III iodothyronine deiodinase): H+ + I- + 3,3',5'-Triiodo-L-thyronine + Acceptor = Donor-H2 + 3,3',5,5'-tetraiodo-L-thyronine
- ModelSEED rxn17372 (acceptor:3,3',5'-triiodo-L-thyronine oxidoreductase (iodinating); 1.97.1.11-RXN.e; diiodothyronine 5'-deiodinase[ambiguous]; iodothyronine 5-deiodinase; iodothyronine inner ring monodeiodinase; thyroxine 5-deiodinase; type III iodothyronine deiodinase): H+ + I- + 3,3',5'-Triiodo-L-thyronine + Acceptor = Donor-H2 + 3,3',5,5'-tetraiodo-L-thyronine
